EMC6 (Homo sapiens): relations recorded in Comparative Toxicogenomics Database

EMC6 is affected by Lactic Acid [PMID 30851411]; N(alpha)-methyl-L-tryptophan [PMID 31054353]; Vitamin E [PMID 19244175]; aflatoxin B1 [PMID 27153756]; aristolochic acid A [PMID 33212167]; atrazine [PMID 22378314]; benzo[a]pyrene [PMID 27901495]; copper(II) sulfate [PMID 19549813]; cylindrospermopsin [PMID 24921660]; doxorubicin [PMID 29803840]; valproic acid [PMID 23179753, 29154799].